Pyridoxine 5'-phosphate biosynthesis in Salmonella paratyphi C (strain RKS4594)

Class: Cofactor biosynthesis

Sub-pathway: pyridoxine 5'-phosphate from D-erythrose 4-phosphate
Step 1 of 5: D-erythrose-4-phosphate dehydrogenase, gene epd (SPC_3133), UniProt C0PY46, EC 1.2.1.72
  D-erythrose 4-phosphate + NAD(+) + H2O = 4-phospho-D-erythronate + NADH + 2 H(+) [RHEA:12056]
  Location: Cytoplasm
  Function: Catalyzes the NAD-dependent conversion of D-erythrose 4-phosphate to 4-phosphoerythronate.
  Evidence for the pathway: by sequence model
Step 2 of 5: Erythronate-4-phosphate dehydrogenase, gene pdxB (SPC_1335), UniProt C0PZZ3, EC 1.1.1.290
  4-phospho-D-erythronate + NAD(+) = (R)-3-hydroxy-2-oxo-4-phosphooxybutanoate + NADH + H(+) [RHEA:18829]
  Location: Cytoplasm
  Evidence for the pathway: by sequence model
Step 3 of 5: Phosphoserine aminotransferase, gene serC (SPC_0976), UniProt C0PXU3, EC 2.6.1.52
  O-phospho-L-serine + 2-oxoglutarate = 3-phosphooxypyruvate + L-glutamate [RHEA:14329]
  4-(phosphooxy)-L-threonine + 2-oxoglutarate = (R)-3-hydroxy-2-oxo-4-phosphooxybutanoate + L-glutamate [RHEA:16573]
  Cofactors: pyridoxal 5'-phosphate
  Location: Cytoplasm
  Function: Catalyzes the reversible conversion of 3-phosphohydroxypyruvate to phosphoserine and of 3-hydroxy-2-oxo-4-phosphonooxybutanoate to phosphohydroxythreonine.
  Evidence for the pathway: by sequence model
